MNXR145538: D-mannose transport via PEP:Pyr PTS

Reaction: D-mannose (MNXM1364107) [side 1] + phosphoenolpyruvate (MNXM73) [side 2] = alpha-D-mannose 6-phosphate (MNXM1364108) [side 2] + pyruvate (MNXM23) [side 2]
Mass and charge balanced. Transport between compartments.
Compounds:
- D-mannose (MNXM1364107; chebi:4208), C6H12O6, charge 0, SMILES OC[C@H]1OC(O)[C@@H](O)[C@@H](O)[C@@H]1O
- phosphoenolpyruvate (MNXM73; chebi:58702), C3H2O6P, charge -3, SMILES C=C(OP(=O)([O-])[O-])C(=O)[O-]
- alpha-D-mannose 6-phosphate (MNXM1364108; chebi:60332), C6H11O9P, charge -2, SMILES O=P([O-])([O-])OC[C@H]1O[C@H](O)[C@@H](O)[C@@H](O)[C@@H]1O
- pyruvate (MNXM23; chebi:15361), C3H3O3, charge -1, SMILES CC(=O)C(=O)[O-]

The same reaction in each source database:
- BiGG MANpts (D-mannose transport via PEP:Pyr PTS): D-Mannose 6-phosphate [cytosol] + Pyruvate [cytosol] = Phosphoenolpyruvate [cytosol] + D-Mannose [extracellular]
- BiGG MANptspp (D-mannose transport via PEP:Pyr PTS (periplasm)): D-Mannose 6-phosphate [cytosol] + Pyruvate [cytosol] = Phosphoenolpyruvate [cytosol] + D-Mannose [periplasm]
- ModelSEED rxn05610 (D-mannose transport via PEP:Pyr PTS; MANpts; mannose-specific PTS system component IIAB; mannose-specific PTS system component IIC; mannose-specific PTS system component IID): Phosphoenolpyruvate [inside] + D-Mannose [outside] = Pyruvate [inside] + D-mannose-6-phosphate [inside]
- ModelSEED rxn08885 (D-mannose transport via PEP:Pyr PTS (periplasm); D-mannose transport via PEP:Pyr PTS; MANptspp; mannose-specific PTS system component IIAB; mannose-specific PTS system component IIC; mannose-specific PTS system component IID): Phosphoenolpyruvate [inside] + D-Mannose [outside] = Pyruvate [inside] + D-mannose-6-phosphate [inside]
